Insulin processing

Organism: Homo sapiens
Source: Reactome R-HSA-264876; GO: insulin processing (GO:0030070)

Generation of insulin containing secretory granules from newly synthesized proinsulin in the lumen of the endoplasmic reticulum (ER) involves formation of proinsulin intramolecular disulfide bonds, formation of proinsulin zinc calcium complexes, proteolytic cleavage of proinsulin to yield insulin and C peptide, and translocation of the granules across the cytosol to the plasma membrane (Dodson & Steiner 1998).
Transcription of the human insulin gene INS is annotated as part of the pathway “Regulation of gene expression in beta cells” (see reaction R-HSA-211289). The preproinsulin mRNA is translated by ribosomes at the rough endoplasmic reticulum (ER) and the preproinsulin enters the secretion pathway by virtue of its signal peptide, which is co-translationally cleaved to yield proinsulin.
In the process annotated here, within the ER, three intramolecular disulfide bonds form in proinsulin, mediated by P4HD (PDI1A) and ERO1B proteins. Correctly folded, disulfide-bonded proinsulin then moves via vesicles from the ER to the Golgi Complex where it forms complexes with zinc and calcium.
Proinsulin zinc calcium complexes bud in vesicles from the trans Golgi to form immature secretory vesicles (secretory granules) in the cytosol. Within the immature granules, endoproteases PCKS1 and PCKS2 (Prohormone Convertases 1 and 2) cleave proinsulin at two sites and CPE (Carboxypeptidase E) removes additional amino acid residues to yield the cystine bonded A and B chains of mature insulin and the C peptide, which will be secreted with the insulin. The insulin zinc calcium complexes form insoluble crystals within the granule.
The insulin containing secretory granules are then translocated across the cytosol to the inner surface of the plasma membrane. Translocation occurs initially by attachment of the granules to Kinesin 1, which motors along microtubules, and then by attachment to Myosin Va, which motors along the microfilaments of the cortical actin network.
A pancreatic beta cell contains about 10,000 insulin granules of which about 1,000 are docked at the plasma membrane and 50 are readily releasable in immediate response to stimulation by glucose or other secretogogues. Docking is due to interaction between the Exocyst proteins EXOC3 on the granule membrane and EXOC4 on the plasma membrane. Exocytosis is accomplished by interaction between SNARE type proteins Syntaxin 1A and Syntaxin 4 on the plasma membrane and Synaptobrevin 2/VAMP2 on the granule membrane. Exocytosis is a calcium dependent process due to interaction of the calcium binding membrane protein Synaptotagmin V/IX with the SNARE type proteins.
Evidence (PubMed): 16714477, 11815463, 11815450, 16549443, 9631292

Part of: Peptide hormone metabolism

Steps in order:

Reaction 1: Oxidation of cysteine to cystine in Proinsulin
INS(25-110) + HC53,56-P4HB -> 6xHC-INS(25-110) + P4HB
Compartment: endoplasmic reticulum lumen
Enzyme or catalyst: HC53,56-P4HB, protein-disulfide reductase activity
In vitro, P4HB (PDIA1) in its oxidized form (HC53,56-P4HB) mediates the correct folding of proinsulin with disulfide bond formation and is itself reduced to P4HB (Hudson et al. 2015; Winter et al. 2011). Studies of insulin processing in knockout mutant mice are consistent with this role for P4HB, while also suggesting that other disulfide isomerases, not annotated here, could play a role in this process in vivo (Jang et al. 2019).
Where:
  HC53,56-P4HB: with L-cystine (cross-link) at 53
  6xHC-INS(25-110): with L-cystine (cross-link) at 31, L-cystine (cross-link) at 43, L-cystine (cross-link) at 95
Evidence (PubMed): 25091901, 31184304, 21308844
Follows, from another pathway: MAFA-, NKX2-2-, PAX6-, and PDX1-dependent synthesis of insulin precursor protein (in Regulation of gene expression in beta cells); Signal peptidase hydrolyzes signal peptide from ribosome-associated nascent protein (in SRP-dependent cotranslational protein targeting to membrane)
Next: step 3, step 2

Reaction 2: Proinsulin translocates from the endoplasmic reticulum to the Golgi
6xHC-INS(25-110) [endoplasmic reticulum lumen] -> 6xHC-INS(25-110) [Golgi lumen]
Correctly folded, disulfide-bonded proinsulin in the endoplasmic reticulum moves to the Golgi apparatus via COPII-coated ER to Golgi transport vesicles that bud from the endoplasmic reticulum (Dodson & Steiner 1998; Orci et al. 1985).
Evidence (PubMed): 9631292, 3896518
Next: step 6

Reaction 3: ERO1B oxidizes P4HB
P4HB + O2 -> H2O2 + HC53,56-P4HB
Compartment: endoplasmic reticulum lumen
Enzyme or catalyst: ERO1B, protein-disulfide reductase activity
ERO1B catalyzes the reduction of the disulfide bond in HC53,56-P4HB to form P4HB plus H2O2 (Gross et al. 2006; Mezghrani et al. 2001; Wang et al. 2011). Studies of knockout mutant mice are consistent with this role for ERO1B, while also suggesting that other oxidoreductases, not annotated here, could play a role in this process in vivo (Zito et al. 2010a b). See also the review of oxidative protein folding by Hudson et al. (2015).
Evidence (PubMed): 25091901, 20308425, 21091435, 11707400, 21145486, 16407158

Reaction 4: ZnT8 transports zinc into the Golgi apparatus
2 H+ [Golgi lumen] + Zn2+ [cytosol] -> Zn2+ [Golgi lumen] + 2 H+ [cytosol]
Enzyme or catalyst: ZnT8 dimer [Golgi membrane], zinc ion transmembrane transporter activity
Dimeric ZnT8/SLC30A8 mediates the transport of cytosolic Zn2+ into the lumen of the Golgi apparatus. The protein is expressed in human pancreatic beta cells and localizes with the Golgi apparatus and insulin-containing secretory granules (Bosco et al. 2010; Chimienti et al. 2006; Kambe et al. 2021; Chimienti et al., 2004). SLC30A8 utilizes the antiport of two protons to achieve electroneutral transport (Xue et al., 2020).
Where:
  ZnT8 dimer = complex of 2 SLC30A8
Evidence (PubMed): 21713314, 16984975, 32723473, 33485965, 15331542
Follows, from another pathway: SLC39A1-4 transports Zn2+ from extracellular region to cytosol (in Zinc influx into cells by the SLC39 gene family); hZIP5 mediates zinc uptake by cells (in Zinc influx into cells by the SLC39 gene family); ZIP6 and ZIP14 mediate zinc influx into cells (in Zinc influx into cells by the SLC39 gene family); ZIP7 mediates zinc efflux from the endoplasmic reticulum (in Zinc influx into cells by the SLC39 gene family); ZIP8 mediates zinc influx into cells (in Zinc influx into cells by the SLC39 gene family); hZIP10 mediates zinc influx into cells (in Zinc influx into cells by the SLC39 gene family)
Next: step 6

Reaction 5: ZnT5 transports zinc into the golgi apparatus
Zn2+ [cytosol] -> Zn2+ [Golgi lumen]
Enzyme or catalyst: ZnT5 dimer [Golgi membrane], zinc ion transmembrane transporter activity
Dimeric ZnT5/SLC30A5 mediates the transport of cytosolic Zn2+ into the lumen of the Golgi apparatus. The protein is expressed in human pancreatic beta cells and localizes with the Golgi apparatus and insulin-containing secretory granules (Bosco et al. 2010; Kambe et al. 2002; Kambe et al. 2021).
Where:
  ZnT5 dimer = complex of 2 SLC30A5
Evidence (PubMed): 21713314, 11904301, 33485965
Follows, from another pathway: SLC39A1-4 transports Zn2+ from extracellular region to cytosol (in Zinc influx into cells by the SLC39 gene family); hZIP5 mediates zinc uptake by cells (in Zinc influx into cells by the SLC39 gene family); ZIP6 and ZIP14 mediate zinc influx into cells (in Zinc influx into cells by the SLC39 gene family); ZIP7 mediates zinc efflux from the endoplasmic reticulum (in Zinc influx into cells by the SLC39 gene family); ZIP8 mediates zinc influx into cells (in Zinc influx into cells by the SLC39 gene family); hZIP10 mediates zinc influx into cells (in Zinc influx into cells by the SLC39 gene family)
Next: step 6

Reaction 6: Proinsulin binds zinc and calcium forming Proinsulin:zinc:calcium
2 Zn2+ + 6 6xHC-INS(25-110) + Ca2+ -> Proinsulin-Zinc-Calcium Complex (golgi)
Compartment: Golgi lumen
In the presence of high concentrations of zinc and calcium, proinsulin spontaneously forms soluble complexes containing 6 molecules of proinsulin, 2 zinc ions, and 1 calcium ion. Zinc Transporters ZnT5, ZnT6, and ZnT7 are found in the membrane of the Golgi in pancreatic cells (and also in many other cell types). They play a role in maintaining the high zinc concentration in the Golgi lumen and thus catalyze the formation of the proinsulin-zinc-calcium complex. Other transporters, such as the newly identified ZnT9 and ZnT10, may also be involved but this is presently unknown.
Where:
  Proinsulin-Zinc-Calcium Complex (golgi) = complex of 2 Zn2+, 6 6xHC-INS(25-110), Ca2+
Evidence (PubMed): 10521251, 2669954, 16158220, 14704853, 9631292
Next: step 7

Reaction 7: Proinsulin:Zinc:Calcium complex translocates to immature secretory granule
Proinsulin-Zinc-Calcium Complex (golgi) [Golgi lumen] -> Proinsulin-Zinc-Calcium Complex (granule) [secretory granule lumen]
Immature, clathrin-coated vesicles containing proinsulin-zinc-calcium complexes bud from the trans-golgi network (Dodson & Steiner 1998; Orsi et al. 1985).
Where:
  Proinsulin-Zinc-Calcium Complex (granule) = complex of 6 6xHC-INS(25-110), Ca2+, 2 Zn2+
Evidence (PubMed): 9631292, 3896518
Next: step 8

Reaction 8: PCSK1 cleaves proinsulin to yield Insulin(25-56) and Insulin(57-110)
Proinsulin-Zinc-Calcium Complex (granule) + H2O -> 6x2xHC-INS(25-56):4xHC-INS(57-110):2xZn2+:1xCa2+
Compartment: secretory granule lumen
Enzyme or catalyst: PC1:calcium cofactor, serine-type endopeptidase activity (EC 3.4.21.-)
PCSK1 cleaves C-terminal to arginine-56 in proinsulin to yield the B chain (plus two C-terminal arginine residues) and a peptide containing the C-peptide and the A chain ( Jackson et al. 2003, Jackson et al. 1997 and inferred from rat Pcsk1). The reaction occurs in immature secretory granules (Orci et al. 1985).
Overall, proinsulin in proinsulin-zinc-calcium complexes is cleaved by endopeptidases PCSK1 (Prohormone Convertase 1/3) and PCSK2 (Prohormone Convertase 2). The exopeptidase CPE (Carboxypeptidase E, also called Carboxypeptidase H) removes 2 amino acids from the carboxyl termini of the resulting B chain (INS 25-56) and C-peptide (INS 57-87). In the major pathway of processing PCSK1 cleaves between the B chain and the C-peptide, CPE removes two arginine residues from the C-terminus of the B chain, PCSK2 cleaves between the C-peptide and the A chain (INS 90-110), and CPE removes an arginine residue and a lysine residue from the C-terminus of the C-peptide. Unlike the proinsulin-zinc calcium complex, the insulin-zinc-calcium complex is not soluble and forms crystals inside the secretory granules.
Where:
  6x2xHC-INS(25-56):4xHC-INS(57-110):2xZn2+:1xCa2+ = complex of 6 2xHC-INS(25-56):4xHC-INS(57-110), Ca2+, 2 Zn2+
  2xHC-INS(25-56):4xHC-INS(57-110) = complex of 2xHC-INS(25-56), 4xHC-INS(57-110)
  2xHC-INS(25-56): with L-cystine (cross-link) at 31, L-cystine (cross-link) at 43
  4xHC-INS(57-110): with L-cystine (cross-link) at 109, L-cystine (cross-link) at 96, L-cystine (cross-link) at 95
  PC1:calcium cofactor = complex of Ca2+, PCSK1
Evidence (PubMed): 9207799, 14617756, 3896518
Next: step 9

Reaction 9: Carboxypeptidase E cleaves Insulin(25-56) to yield Insulin(25-54)
2 H2O + 6x2xHC-INS(25-56):4xHC-INS(57-110):2xZn2+:1xCa2+ -> 6x2xHC-INS(25-54):4xHC-INS(57-110):2xZn2+:1xCa2+
Compartment: secretory granule lumen
Enzyme or catalyst: CPE:Zn2+ [secretory granule membrane], metallocarboxypeptidase activity (EC 3.4.17.-)
Carboxypeptidase E (CPE, also called Carboxypeptidase H) removes two arginine residues from the C-terminus of the B chain (Chen et al. 2001 and inferred from rat Cpe). The reaction occurs in immature secretory granules (Orci et al. 1985)
Overall, proinsulin in proinsulin-zinc-calcium complexes is cleaved by endopeptidases PCSK1 (Prohormone Convertase 1/3) and PCSK2 (Prohormone Convertase 2). The exopeptidase CPE (Carboxypeptidase E, also called Carboxypeptidase H) removes 2 amino acids from the carboxyl termini of the resulting B chain (INS 25-56) and C-peptide (INS 57-87). In the major pathway of processing PCSK1 cleaves between the B chain and the C-peptide, CPE removes two arginine residues from the C-terminus of the B chain, PCSK2 cleaves between the C-peptide and the A chain (INS 90-110), and CPE removes an arginine residue and a lysine residue from the C-terminus of the C-peptide. Unlike the proinsulin-zinc calcium complex, the insulin-zinc-calcium complex is not soluble and forms crystals inside the secretory granules.
Where:
  6x2xHC-INS(25-54):4xHC-INS(57-110):2xZn2+:1xCa2+ = complex of 6 2xHC-INS(25-54):4xHC-INS(57-110), Ca2+, 2 Zn2+
  2xHC-INS(25-54):4xHC-INS(57-110) = complex of 2xHC-INS(25-54), 4xHC-INS(57-110)
  2xHC-INS(25-54): with L-cystine (cross-link) at 31, L-cystine (cross-link) at 43
  CPE:Zn2+ = complex of CPE, Zn2+
Evidence (PubMed): 11462236, 3896518
Next: step 10

Reaction 10: PCSK2 cleaves Insulin(57-110) to yield Insulin(90-110) and C-peptide (Insulin(57-89))
6x2xHC-INS(25-54):4xHC-INS(57-110):2xZn2+:1xCa2+ + H2O -> 6 INS(57-89) + 6xInsulin:2xZn2+:Ca2+
Compartment: secretory granule lumen
Enzyme or catalyst: PCSK2, serine-type endopeptidase activity (EC 3.4.21.-)
PCSK2 (Prohormone Convertase 2) cleaves C-terminal to arginine-89 between the C-peptide and the A-chain (INS 90-110) (Smeekens et al. 1992, Bailyes et al. 1995, Itoh et al. 1996, Kaufmann et al. 1997 and inferred from rat Pcsk2). The reaction occurs in immature secretory granules (Orci et al. 1985).
Overall, proinsulin in proinsulin-zinc-calcium complexes is cleaved by endopeptidases PCSK1 (Prohormone Convertase 1/3) and PCSK2 (Prohormone Convertase 2). The exopeptidase CPE (Carboxypeptidase E, also called Carboxypeptidase H) removes 2 amino acids from the carboxyl termini of the resulting B chain (INS 25-56) and C-peptide (INS 57-87). In the major pathway of processing PCSK1 cleaves between the B chain and the C-peptide, CPE removes two arginine residues from the C-terminus of the B chain, PCSK2 cleaves between the C-peptide and the A chain (INS 90-110), and CPE removes an arginine residue and a lysine residue from the C-terminus of the C-peptide. Unlike the proinsulin-zinc calcium complex, the insulin-zinc-calcium complex is not soluble and forms crystals inside the secretory granules.
Where:
  6xInsulin:2xZn2+:Ca2+ = complex of 6 INS(25-54):INS(90-110), Ca2+, 2 Zn2+
  INS(25-54):INS(90-110) = complex of 4xHC-INS(90-110), 2xHC-INS(25-54)
  4xHC-INS(90-110): with L-cystine (cross-link) at 95, L-cystine (cross-link) at 96, L-cystine (cross-link) at 109
Evidence (PubMed): 7626024, 1528899, 9166668, 8916141, 3896518
Next: step 11

Reaction 11: Carboxypeptidase E hydrolyzes Insulin(57-89) to yield C-peptide (Insulin(57-87))
INS(57-89) + 2 H2O -> L-Arg + INS(57-87) + L-Lys
Compartment: secretory granule lumen
Enzyme or catalyst: CPE:Zn2+ [secretory granule membrane], metallocarboxypeptidase activity (EC 3.4.17.-)
The exopeptidase Carboxypeptidase E (CPE, also called Carboxypeptidase H) successively cleaves the C terminal arginine 89 and lysine 88 from insulin(57-89) to yield C peptide, which is released in equimolar amounts with mature insulin by vesicle exocytosis. The biochemical details of this reaction have been worked out for the rat protein (Davidson & Hutton 1987) and studies of variant forms of the human protein suggest the same function for human CPE Chen et al. 2001). The reaction occurs in immature secretory granules (Orci et al. 1985).
Where:
  L-Arg = L-argininium(1+)
  L-Lys = L-lysinium(1+)
Evidence (PubMed): 2822027, 11462236, 3896518

Reaction 12: ZnT5 transports zinc into secretory granules in pancreatic beta cells
Zn2+ [cytosol] -> Zn2+ [secretory granule lumen]
Enzyme or catalyst: SLC30A5 [secretory granule membrane], zinc ion transmembrane transporter activity
The human gene SLC30A5 encodes the zinc transporter ZnT5. This protein is widely expressed but is most abundant in pancreatic beta cells (Kambe T et al, 2002). In these cells, ZnT5 mediates the transport of zinc into secretory granules that contain insulin.
Evidence (PubMed): 11904301
Follows, from another pathway: SLC39A1-4 transports Zn2+ from extracellular region to cytosol (in Zinc influx into cells by the SLC39 gene family); hZIP5 mediates zinc uptake by cells (in Zinc influx into cells by the SLC39 gene family); ZIP6 and ZIP14 mediate zinc influx into cells (in Zinc influx into cells by the SLC39 gene family); ZIP7 mediates zinc efflux from the endoplasmic reticulum (in Zinc influx into cells by the SLC39 gene family); ZIP8 mediates zinc influx into cells (in Zinc influx into cells by the SLC39 gene family); hZIP10 mediates zinc influx into cells (in Zinc influx into cells by the SLC39 gene family)
Next: step 14

Reaction 13: SLC30A8 transports Zn2+ from cytosol to secretory granule
Zn2+ [cytosol] + 2 H+ [secretory granule lumen] -> 2 H+ [cytosol] + Zn2+ [secretory granule lumen]
Enzyme or catalyst: SLC30A8 [secretory granule membrane], zinc ion transmembrane transporter activity
The human SLC30A8 gene encodes the zinc transporter ZnT8 which is specifically expressed in pancreatic beta cells (Chimienti et al. 2005). SLC30A8 utilizes the antiport of two protons to achieve electroneutral transport (Xue et al., 2020). Zinc is required for zinc-insulin crystallization within secretory vesicles of these cells. After glucose stimulation, large amounts of zinc are secreted locally in the extracellular matrix together with insulin. It has been suggested that this co-secreted zinc plays a role in islet cell paracrine and/or autocrine communication (Chimienti F et al, 2006). Loss of function mutations in SLC30A8 are strongly protective against type 2 diabetes, suggesting SLC20A8 inhibition as a therapeutic target in T2D prevention. (Flannick et al. 2014).
Evidence (PubMed): 16984975, 32723473, 16158222
Follows, from another pathway: SLC39A1-4 transports Zn2+ from extracellular region to cytosol (in Zinc influx into cells by the SLC39 gene family); hZIP5 mediates zinc uptake by cells (in Zinc influx into cells by the SLC39 gene family); ZIP6 and ZIP14 mediate zinc influx into cells (in Zinc influx into cells by the SLC39 gene family); ZIP7 mediates zinc efflux from the endoplasmic reticulum (in Zinc influx into cells by the SLC39 gene family); ZIP8 mediates zinc influx into cells (in Zinc influx into cells by the SLC39 gene family); hZIP10 mediates zinc influx into cells (in Zinc influx into cells by the SLC39 gene family)
Next: step 14

Reaction 14: Insulin secretory granule translocates to cell cortex
6xInsulin:2xZn2+:Ca2+ -> 6xInsulin:2xZn2+:Ca2+
Compartment: secretory granule lumen
Enzyme or catalyst: KIF5B-like proteins [cytosol], microtubule motor activity
Insulin-containing secretory vesicles are translocated along microtubules (polymerized tubulin) from the trans-golgi to the cellular cortex. Motor activity is provided by Dynamin-1 but the complex that connects the secretory granule to the Kinesin-1 is not yet fully known. The process is stimulated by intracellular calcium ions (Ca2+).
Where:
  KIF5B-like proteins = any of KIF5B, KIF5C, KIF5A
Evidence (PubMed): 16714477
Next: step 15

Reaction 15: Insulin secretory granule translocates across the cortical actin network
6xInsulin:2xZn2+:Ca2+ -> 6xInsulin:2xZn2+:Ca2+ (post actin network)
Compartment: secretory granule lumen
Enzyme or catalyst: MYO5A:MYRIP:RAB27A [cytosol], microfilament motor activity (active unit: MYO5A) (EC 5.6.1.8)
Insulin-containing secretory granules are bound to Myosin Va via Rab27a in a complex of uncertain composition. Myosin Va motors along the cortical actin network (actin at the periphery of the cytoplasm), carrying the granules to the inner surface of the plasma membrane (inferred from mouse MIN6 cells).
Where:
  6xInsulin:2xZn2+:Ca2+ (post actin network) = complex of 6 INS(25-54):INS(90-110), Ca2+, 2 Zn2+
  MYO5A:MYRIP:RAB27A = complex of MYRIP, RAB27A, MYO5A
Next: step 17, step 16

Reaction 16: Exocyst complex formation
EXOC8 [plasma membrane] + EXOC7 [plasma membrane] + EXOC2 [plasma membrane] + EXOC1 [plasma membrane] + EXOC4(2-974) [plasma membrane] + EXOC6 [plasma membrane] + EXOC5(1-708) [cytosol] + EXOC3 [secretory granule membrane] -> Exocyst Complex [plasma membrane]
A beta cell contains about 10 000 secretory granules. Of these, about 1000 are docked at the inner surface of the plasma membrane and a subset of about 100 docked granules form the "readily releasable" pool (granules which are released within about 5 minutes of glucose stimulation). As inferred from rat MIN6 cells, docking occurs by interaction between EXOC3/Sec6 located on the membrane of the secretory granule and EXOC4/Sec8 located at the plasma membrane (Tsuboi et al. 2005). Additional components (EXOC1, EXOC2, EXOC5, EXOC6, EXOC7, EXOC8) form the Exocyst Complex. EXOC7 binds the plasma membrane (Matern et al. 2001).
Where:
  Exocyst Complex = complex of EXOC8, EXOC7, EXOC2, EXOC1, EXOC4(2-974), EXOC6, EXOC5(1-708), EXOC3
Evidence (PubMed): 11493706, 16714477, 15878854

Reaction 17: Insulin secretory granule docks at the plasma membrane
6xInsulin:2xZn2+:Ca2+ (post actin network) -> 6xInsulin:2xZn2+:Ca2+ (docked granule)
Compartment: secretory granule lumen
Enzyme or catalyst: Core SNARE Complex [plasma membrane], SNARE binding
Activated by: TMEM27 (CLTRN) [secretory granule membrane]
Docking of secretory granules containing insulin occurs by interaction between EXOC3/Sec6 located on the membrane of the secretory granule and EXOC4/Sec8 located at the plasma membrane. Additional components (EXOC1, EXOC2, EXOC5, EXOC6, EXOC7, EXOC8) form the Exocyst Complex. A beta cell contains about 10 000 secretory granules. Of these, about 1000 are docked at the inner surface of the plasma membrane and a subset of about 100 docked granules form the "readily releasable" pool (granules which are released within about 5 minutes of glucose stimulation).
Where:
  6xInsulin:2xZn2+:Ca2+ (docked granule) = complex of 6 INS(25-54):INS(90-110), Ca2+, 2 Zn2+
  Core SNARE Complex = complex of VAMP2, STX1A

Genes (25): CLTRN, CPE, ERO1B, EXOC1, EXOC2, EXOC3, EXOC4, EXOC5, EXOC6, EXOC7, EXOC8, INS, KIF5A, KIF5B, KIF5C, MYO5A, MYRIP, P4HB, PCSK1, PCSK2, RAB27A, SLC30A5, SLC30A8, STX1A, VAMP2